One lipid class (a kind of Isogloboside iGb4Cer), from SwissLipids.
SMILES: O([C@@H]1[C@H](O[C@@H](OC[C@@H]([C@@H]([C@@H](CCCCCCCCCCCCCC)O)O)NC(=O)*)[C@@H]([C@H]1O)O)CO)[C@@H]2O[C@@H]([C@@H]([C@@H]([C@H]2O)O[C@H]3O[C@@H]([C@@H]([C@@H]([C@H]3O)O[C@H]4[C@@H]([C@H]([C@H]([C@@H](CO)O4)O)O)NC(C)=O)O)CO)O)CO

This is Isogloboside iGb4Cer (t18:0).